RPL22A (SGD:S000004051)
Organism: Saccharomyces cerevisiae S288C
Type: Gene Ontology causal activity model

Annotated activities:
- RPL22A acts in cytosolic large ribosomal subunit assembly [genetic interaction: PMID 42863563]
- RPL22A acts in cytoplasmic translation [direct assay, genetic interaction: PMID 27478489, PMID 6814480]
- RPL22A has structural constituent of ribosome [direct assay: PMID 6814480]
Other statements:
- RPL22A (part of cytosolic large ribosomal subunit) [direct assay: PMID 6814480]